Riboflavin biosynthesis in Burkholderia mallei (strain NCTC 10229)

Class: Cofactor biosynthesis

Sub-pathway: riboflavin from 2-hydroxy-3-oxobutyl phosphate and 5-amino-6-(D-ribitylamino)uracil
Step 1 of 2: 6,7-dimethyl-8-ribityllumazine synthase, gene ribH (BMA10229_A2596), UniProt A2S9D4, EC 2.5.1.78
  (2S)-2-hydroxy-3-oxobutyl phosphate + 5-amino-6-(D-ribitylamino)uracil = 6,7-dimethyl-8-(1-D-ribityl)lumazine + phosphate + 2 H2O + H(+) [RHEA:26152]
  Function: Catalyzes the formation of 6,7-dimethyl-8-ribityllumazine by condensation of 5-amino-6-(D-ribitylamino)uracil with 3,4-dihydroxy-2-butanone 4-phosphate. This is the penultimate step in the biosynthesis of riboflavin.
  Evidence for the pathway: by sequence model
